Organism: Mus musculus

Receptors in cell-cell communication lists:
Insr (Insulin receptor): listed by Cain 2020, LIANA mouse consensus, NicheNet v1, OmniPath ligrecextra, Skelly 2018; stimulation; PMID 28490838, 15604363
Adora2a (Adenosine receptor A2a): listed by LIANA mouse consensus, NicheNet v1, Yuzwa 2016; predicted
Itga5+Itgb1: listed by CellChatDB v2, LIANA mouse consensus; VISFATIN signalling; secreted signaling; PMID 28490838
Anxa6 (Annexin A6): listed by NicheNet v1; predicted
Cul5 (Cullin-5): listed by NicheNet v1; predicted
Igf1r (Insulin-like growth factor 1 receptor): listed by NicheNet v1; predicted
Ntrk1 (High affinity nerve growth factor receptor): listed by NicheNet v1; predicted
Tlr4 (Toll-like receptor 4): listed by ConnectomeDB2025; inferred from the human pair; PMID 26272519

Ligand: Nampt
Protein name: Nicotinamide phosphoribosyltransferase